43 reactions in ModelSEED biochemistry, ordered through shared intermediates.

1. S-adenosyl-L-methionine:xanthosine N7-methyltransferase (rxn07707): S-Adenosyl-L-methionine + Xanthosine <=> S-Adenosyl-homocysteine + 7-Methylxanthosine. EC 2.1.1.158
2. 7-methylxanthosine ribohydrolase (rxn07708): H2O + 7-Methylxanthosine <=> H+ + D-Ribose + 7-Methylxanthine. EC 3.2.2.25
3. S-adenosyl-L-methionine:7-methylxanthine N3-methyltransferase (rxn07709): S-Adenosyl-L-methionine + 7-Methylxanthine <=> S-Adenosyl-homocysteine + H+ + Theobromine. EC 2.1.1.159, 2.1.1.160
4. S-adenosyl-L-methionine:3,7-dimethylxanthine N1-methyltransferase (rxn07710): S-Adenosyl-L-methionine + Theobromine <=> S-Adenosyl-homocysteine + H+ + Caffeine. EC 2.1.1.160
5. R07939 (rxn07729): NADPH + O2 + H+ + Caffeine => H2O + NADP + Formaldehyde + Paraxanthine. EC 1.13.12.-, 1.14.13.179, 1.14.14.1
6. S-adenosyl-L-methionine:1,7-dimethylxanthine N3-methyltransferase (rxn07711): S-Adenosyl-L-methionine + Paraxanthine <=> S-Adenosyl-homocysteine + H+ + Caffeine. EC 2.1.1.160
7. R07954 (rxn07744): NADH + O2 + H+ + Caffeine => H2O + NAD + Formaldehyde + Paraxanthine. EC 1.13.12.-
8. R07940 (rxn07730): Paraxanthine => AFMU. EC 2.3.1.5
9. R07941 (rxn07731): AAMU => AFMU
10. R07922 (rxn07712): S-Adenosyl-L-methionine + 7-Methylxanthine <=> S-Adenosyl-homocysteine + H+ + Paraxanthine
11. R07943 (rxn07733): Paraxanthine => 1-Methylxanthine. EC 1.14.14.1
12. 1-methylxanthine:oxygen oxidoreductase (rxn07732): H2O + O2 + 1-Methylxanthine => H2O2 + 1-Methyluric acid. EC 1.17.3.2
13. R07945 (rxn07735): Paraxanthine => 1,7-Dimethyluric acid. EC 1.14.14.1
14. R07955 (rxn07745): NADH + O2 + H+ + Caffeine => H2O + NAD + Formaldehyde + Theobromine. EC 1.13.12.-, 1.14.13.178
15. R07961 (rxn07751): NADH + O2 + H+ + Theobromine => H2O + NAD + Formaldehyde + 7-Methylxanthine. EC 1.13.12.-
16. 7-methylxanthine:oxygen oxidoreductase (demethylating) (rxn07755): NADH + O2 + H+ + 7-Methylxanthine => H2O + NAD + Formaldehyde + XAN. EC 1.14.13.128
17. R07956 (rxn07746): NADPH + O2 + H+ + Caffeine => H2O + NADP + Formaldehyde + Theobromine. EC 1.13.12.-
18. R07962 (rxn07752): NADPH + O2 + H+ + Theobromine => H2O + NADP + Formaldehyde + 7-Methylxanthine. EC 1.13.12.-
19. 7-methylxanthine:oxygen oxidoreductase (demethylating) (rxn07756): NADPH + O2 + H+ + 7-Methylxanthine => H2O + NADP + Formaldehyde + XAN. EC 1.14.13.128
20. R07957 (rxn07747): NADH + O2 + H+ + Paraxanthine => H2O + NAD + Formaldehyde + 7-Methylxanthine. EC 1.13.12.-
21. 7-methylxanthine:oxygen oxidoreductase (rxn07769): H2O + O2 + 7-Methylxanthine => H2O2 + 7-Methyluric acid. EC 1.17.3.2
22. R07958 (rxn07748): NADPH + O2 + H+ + Paraxanthine => H2O + NADP + Formaldehyde + 7-Methylxanthine. EC 1.13.12.-
23. 7-methylxanthosine ribohydrolase (rxn15707): H2O + 7-Methylxanthosine <=> H+ + 7-Methylxanthine + beta-D-Ribofuranose. EC 3.2.2.25
24. R07959 (rxn07749): NADH + O2 + H+ + Paraxanthine => H2O + NAD + Formaldehyde + 1-Methylxanthine. EC 1.13.12.-
25. R07969 (rxn07759): NADH + O2 + H+ + 1-Methylxanthine => H2O + NAD + Formaldehyde + XAN. EC 1.13.12.-
26. R07960 (rxn07750): NADPH + O2 + H+ + Paraxanthine => H2O + NADP + Formaldehyde + 1-Methylxanthine. EC 1.13.12.-
27. R07970 (rxn07760): NADPH + O2 + H+ + 1-Methylxanthine => H2O + NADP + Formaldehyde + XAN. EC 1.13.12.-
28. R07963 (rxn07753): NADH + O2 + H+ + Theobromine => H2O + NAD + Formaldehyde + 3-Methylxanthine. EC 1.13.12.-
29. R07967 (rxn07757): NADH + O2 + H+ + 3-Methylxanthine => H2O + NAD + Formaldehyde + XAN. EC 1.13.12.-
30. R07964 (rxn07754): NADPH + O2 + H+ + Theobromine => H2O + NADP + Formaldehyde + 3-Methylxanthine. EC 1.13.12.-
31. R07968 (rxn07758): NADPH + O2 + H+ + 3-Methylxanthine => H2O + NADP + Formaldehyde + XAN. EC 1.13.12.-
32. R07971 (rxn07761): NADH + O2 + H+ + Caffeine => H2O + NAD + Formaldehyde + Theophylline. EC 1.13.12.-
33. R07973 (rxn07763): NADH + O2 + H+ + Theophylline => H2O + NAD + Formaldehyde + 3-Methylxanthine. EC 1.13.12.-
34. R07972 (rxn07762): NADPH + O2 + H+ + Caffeine => H2O + NADP + Formaldehyde + Theophylline. EC 1.13.12.-
35. R07974 (rxn07764): NADPH + O2 + H+ + Theophylline => H2O + NADP + Formaldehyde + 3-Methylxanthine. EC 1.13.12.-
36. R07975 (rxn07765): NADH + O2 + H+ + Theophylline => H2O + NAD + Formaldehyde + 1-Methylxanthine. EC 1.13.12.-
37. R07976 (rxn07766): NADPH + O2 + H+ + Theophylline => H2O + NADP + Formaldehyde + 1-Methylxanthine. EC 1.13.12.-
38. 1,7-dimethylxanthine:oxygen oxidoreductase (rxn07767): H2O + O2 + Paraxanthine => H2O2 + 1,7-Dimethyluric acid. EC 1.17.3.2
39. 3,7-dimethylxanthine:oxygen oxidoreductase (rxn07768): H2O + O2 + Theobromine => H2O2 + 3,7-Dimethyluric acid. EC 1.17.3.2
40. caffeine:ubiquinone oxidoreductase (rxn07770): O2 + 2 H+ + Caffeine => H2O + 1,3,7-Trimethyluric acid. EC 1.17.5.-, 1.17.5.2
41. R07981 (rxn15710): 2 H2O + O2 + 1,3,7-Trimethyluric acid => CO2 + H2O2 + 3,6,8-Trimethylallantoin. EC 1.7.3.3
42. R07982 (rxn15711): 2 H2O + 3,6,8-Trimethylallantoin => Glyoxalate + H+ + Methylurea + 1,3-Dimethylurea
43. caffeine:ubiquinone oxidoreductase (rxn39881): H2O + Caffeine + Q <=> QH2 + 1,3,7-Trimethyluric acid

Name of this KEGG pathway: Caffeine metabolism